Peptidoglycan biosynthesis in Nitratidesulfovibrio vulgaris (strain ATCC 29579 / DSM 644 / CCUG 34227 / NCIMB 8303 / VKM B-1760 / Hildenborough) (Desulfovibrio vulgaris)

Class: Cell wall biogenesis

Member: D-alanine--D-alanine ligase, gene ddl (DVU_0334), UniProt Q72F80, EC 6.3.2.4
  2 D-alanine + ATP = D-alanyl-D-alanine + ADP + phosphate + H(+) [RHEA:11224]
  Cofactors: Mg(2+), Mn(2+)
  Location: Cytoplasm
  Evidence for the pathway: by sequence model
Member: Phospho-N-acetylmuramoyl-pentapeptide-transferase, gene mraY (DVU_2507), UniProt Q728U5, EC 2.7.8.13
  UDP-N-acetyl-alpha-D-muramoyl-L-alanyl-gamma-D-glutamyl-meso-2,6-diaminopimeloyl-D-alanyl-D-alanine + di-trans,octa-cis-undecaprenyl phosphate = di-trans,octa-cis-undecaprenyl diphospho-N-acetyl-alpha-D-muramoyl-L-alanyl-D-glutamyl-meso-2,6-diaminopimeloyl-D-alanyl-D-alanine + UMP [RHEA:28386]
  Cofactors: Mg(2+)
  Location: Cell inner membrane; Multi-pass membrane protein
  Evidence for the pathway: by sequence model
Member: UDP-N-acetylglucosamine 1-carboxyvinyltransferase, gene murA (DVU_3258), UniProt Q726D3, EC 2.5.1.7
  phosphoenolpyruvate + UDP-N-acetyl-alpha-D-glucosamine = UDP-N-acetyl-3-O-(1-carboxyvinyl)-alpha-D-glucosamine + phosphate [RHEA:18681]
  Location: Cytoplasm
  Evidence for the pathway: by sequence model
Member: UDP-N-acetylenolpyruvoylglucosamine reductase, gene murB (DVU_2502), UniProt Q728V0, EC 1.3.1.98
  UDP-N-acetyl-alpha-D-muramate + NADP(+) = UDP-N-acetyl-3-O-(1-carboxyvinyl)-alpha-D-glucosamine + NADPH + H(+) [RHEA:12248]
  Cofactors: FAD
  Location: Cytoplasm
  Evidence for the pathway: by sequence model
Member: UDP-N-acetylmuramate--L-alanine ligase, gene murC (DVU_2503), UniProt P61678, EC 6.3.2.8
  UDP-N-acetyl-alpha-D-muramate + L-alanine + ATP = UDP-N-acetyl-alpha-D-muramoyl-L-alanine + ADP + phosphate + H(+) [RHEA:23372]
  Location: Cytoplasm
  Function: Cell wall formation.
  Evidence for the pathway: by sequence model
Member: UDP-N-acetylmuramoylalanine--D-glutamate ligase, gene murD (DVU_2506), UniProt Q728U6, EC 6.3.2.9
  UDP-N-acetyl-alpha-D-muramoyl-L-alanine + D-glutamate + ATP = UDP-N-acetyl-alpha-D-muramoyl-L-alanyl-D-glutamate + ADP + phosphate + H(+) [RHEA:16429]
  Location: Cytoplasm
  Evidence for the pathway: by sequence model
Member: UDP-N-acetylglucosamine--N-acetylmuramyl-(pentapeptide) pyrophosphoryl-undecaprenol N-acetylglucosamine transferase, gene murG (DVU_2504), UniProt Q728U8, EC 2.4.1.227
  di-trans,octa-cis-undecaprenyl diphospho-N-acetyl-alpha-D-muramoyl-L-alanyl-D-glutamyl-meso-2,6-diaminopimeloyl-D-alanyl-D-alanine + UDP-N-acetyl-alpha-D-glucosamine = di-trans,octa-cis-undecaprenyl diphospho-[N-acetyl-alpha-D-glucosaminyl-(1->4)]-N-acetyl-alpha-D-muramoyl-L-alanyl-D-glutamyl-meso-2,6-diaminopimeloyl-D-alanyl-D-alanine + UDP + H(+) [RHEA:31227]
  Location: Cell inner membrane; Peripheral membrane protein; Cytoplasmic side
  Function: Cell wall formation. Catalyzes the transfer of a GlcNAc subunit on undecaprenyl-pyrophosphoryl-MurNAc-pentapeptide (lipid intermediate I) to form undecaprenyl-pyrophosphoryl-MurNAc-(pentapeptide)GlcNAc (lipid intermediate II).
  Evidence for the pathway: by sequence model
